MNXR100501: H4 phosphoethanolaminyl transferase, endoplasmic reticulum

Reaction: phosphatidylethanolamine + Trimannosyl-glucosaminyl-acylphosphatidylinositol (H4) = Diacylglycerol (homo sapiens) + Phosphoethanolaminyl-trimannosyl-glucosaminyl-acylphosphatidylinositol (H6')
Not balanced or not checked.
Compounds:
- phosphatidylethanolamine (MNXM115; chebi:16038), C7H12NO8P*2, charge 0, SMILES [*]C(=O)OCC(COP(=O)(O)OCCN)OC([*])=O
- Trimannosyl-glucosaminyl-acylphosphatidylinositol (H4) (MNXM7842; biggM:m3gacpail_hs)
- Diacylglycerol (homo sapiens) (MNXM738565; biggM:dag_hs), C47H68O5, charge 0, SMILES CCC=CC/C=C\C/C=C\C/C=C\C/C=C\CC=CCCC(=O)OC[C@H](CO)OC(=O)CC/C=C\C/C=C\C/C=C\C/C=C\C/C=C\C/C=C\CC
- Phosphoethanolaminyl-trimannosyl-glucosaminyl-acylphosphatidylinositol (H6') (MNXM9024; biggM:em3gacpail_hs)

The same reaction in each source database:
- BiGG H4ET3er (H4 phosphoethanolaminyl transferase, endoplasmic reticulum): Diacylglycerol (homo sapiens) + Phosphoethanolaminyl-trimannosyl-glucosaminyl-acylphosphatidylinositol (H6') = Trimannosyl-glucosaminyl-acylphosphatidylinositol (H4) + Phosphatidylethanolamine (homo sapiens)
